Pde4a (MGI:MGI:99558)
Organism: Mus musculus
Type: Gene Ontology causal activity model

Annotated activities:
- Pde4a has 3',5'-cyclic-AMP phosphodiesterase activity [sequence similarity: PMID 10213096]
- Pde4a acts causally upstream of or within regulation of adenylate cyclase-activating G protein-coupled receptor signaling pathway [mutant phenotype: PMID 18923023]
- Pde4a acts causally upstream of or within sensory perception of smell [genetic interaction: PMID 19305400]
- Pde4a acts causally upstream of or within cellular response to xenobiotic stimulus [direct assay: PMID 11267656]
- Pde4a acts causally upstream of or within regulation of cAMP/PKA signal transduction [mutant phenotype: PMID 18923023]
Other statements:
- Pde4a (located in cytoplasm (part of olfactory epithelium)) [direct assay: PMID 19305400]
- Pde4a (located in cytosol) [direct assay: PMID 23008439]
- Pde4a (located in membrane) [direct assay: PMID 23008439]